1-deoxy-D-xylulose 5-phosphate biosynthesis in Thermotoga maritima (strain ATCC 43589 / DSM 3109 / JCM 10099 / NBRC 100826 / MSB8)

Class: Metabolic intermediate biosynthesis

Sub-pathway: 1-deoxy-D-xylulose 5-phosphate from D-glyceraldehyde 3-phosphate and pyruvate
Step 1 of 1: 1-deoxy-D-xylulose-5-phosphate synthase, gene dxs (TM_1770), UniProt Q9X291, EC 2.2.1.7
  D-glyceraldehyde 3-phosphate + pyruvate + H(+) = 1-deoxy-D-xylulose 5-phosphate + CO2 [RHEA:12605]
  Cofactors: Mg(2+), thiamine diphosphate
  Function: Catalyzes the acyloin condensation reaction between C atoms 2 and 3 of pyruvate and glyceraldehyde 3-phosphate to yield 1-deoxy-D-xylulose-5-phosphate (DXP).
  Evidence for the pathway: by sequence model
